MNXR201219: reaction in the MetaNetX namespace

Reaction: N(6)-(2E)-butenoyl-L-lysyl-[protein] (MNXM1090705) + H2O (WATER) = L-lysyl-[protein] (MNXM1091310) + (2E)-2-butenoate (MNXM1107967)
Not balanced or not checked.

The same reaction in each source database:
- Rhea 69172: N(6)-(2E)-butenoyl-L-lysyl-[protein] + H2O = (2E)-2-butenoate + L-lysyl-[protein]
